Relations between molecules in a Homo sapiens pathway from Biofactoid.
These relations were computed from reaction records, so a cited paper may support only one of the underlying steps.

- hypusine affects EIF5A, TFEB.
- EIF5A controls expression of TFEB.

Genes (2): EIF5A, TFEB
Small molecules (1): hypusine

Pathway: Polyamines Control eIF5A Hypusination, TFEB Translation, and Autophagy to Reverse B Cell Senescence.